pyrrolidine dithiocarbamic acid
Mus musculus, Comparative Toxicogenomics Database, MeSH C020972

Pyrrolidine dithiocarbamic acid results in decreased expression of protein:
- Aif1 (PMID 36682417)

Pyrrolidine dithiocarbamic acid results in increased phosphorylation of protein:
- Gsk3b (PMID 17409235)

Pyrrolidine dithiocarbamic acid results in decreased phosphorylation of protein:
- Mapt (PMID 17409235)

Pyrrolidine dithiocarbamic acid results in increased expression of protein:
- Slc1a2 (PMID 17409235)

Pyrrolidine dithiocarbamic acid results in increased stability of mRNA:
- Tnf (PMID 11699074)

Interactions in context:
- pyrrolidine dithiocarbamic acid affects the reaction [GPX1 protein affects the expression of AIF1 protein] (PMID 36682417)
- pyrrolidine dithiocarbamic acid results in decreased susceptibility to [APP protein modified form binds to APP protein modified form] (PMID 17409235)
- pyrrolidine dithiocarbamic acid inhibits the reaction [Lipopolysaccharides results in increased expression of BCL2L1 protein] (PMID 18789402)
- pyrrolidine dithiocarbamic acid inhibits the reaction [Palmitic Acid results in decreased expression of and results in increased cleavage of CASP3 protein] (PMID 21687928)
- pyrrolidine dithiocarbamic acid inhibits the reaction [Lipopolysaccharides results in increased expression of CCL2 mRNA] (PMID 22225513)
- pyrrolidine dithiocarbamic acid inhibits the reaction [Lipopolysaccharides results in increased expression of CCL2 protein] (PMID 18500357)
- pyrrolidine dithiocarbamic acid inhibits the reaction [Lipopolysaccharides results in increased expression of CCL5 mRNA] (PMID 22225513)
- pyrrolidine dithiocarbamic acid inhibits the reaction [TNF protein results in increased expression of CCL5 mRNA] (PMID 10495789)
- pyrrolidine dithiocarbamic acid inhibits the reaction [Lipopolysaccharides results in increased expression of CCL9 mRNA] (PMID 22225513)
- pyrrolidine dithiocarbamic acid inhibits the reaction [lead acetate results in decreased expression of CD14 mRNA] (PMID 36539177)
- pyrrolidine dithiocarbamic acid inhibits the reaction [lead acetate results in increased expression of CXCL10 mRNA] (PMID 36539177)
- pyrrolidine dithiocarbamic acid inhibits the reaction [lipopolysaccharide, Escherichia coli O111 B4 results in increased secretion of CXCL2 protein] (PMID 21507677)
- pyrrolidine dithiocarbamic acid inhibits the reaction [CPG-oligonucleotide results in increased expression of CXCL8] (PMID 22595112)
- pyrrolidine dithiocarbamic acid inhibits the reaction [Lead inhibits the reaction [Tetrachlorodibenzodioxin results in increased expression of CYP1A1 protein]] (PMID 18078826)
- pyrrolidine dithiocarbamic acid inhibits the reaction [Lead results in increased expression of CYP1A1 mRNA] (PMID 18078826)
- pyrrolidine dithiocarbamic acid inhibits the reaction [Mercury inhibits the reaction [Tetrachlorodibenzodioxin results in increased expression of CYP1A1 protein]] (PMID 18078826)
- pyrrolidine dithiocarbamic acid promotes the reaction [Copper results in increased expression of CYP1A1 mRNA] (PMID 18078826)
- pyrrolidine dithiocarbamic acid promotes the reaction [Mercury results in increased expression of CYP1A1 mRNA] (PMID 18078826)
- pyrrolidine dithiocarbamic acid promotes the reaction [Tetrachlorodibenzodioxin results in increased expression of CYP1A1 mRNA] (PMID 18078826)
- pyrrolidine dithiocarbamic acid promotes the reaction [Tetrachlorodibenzodioxin results in increased expression of CYP1A1 protein] (PMID 18078826)
- pyrrolidine dithiocarbamic acid inhibits the reaction [lead acetate results in increased expression of GFAP mRNA] (PMID 36539177)
- pyrrolidine dithiocarbamic acid affects the reaction [GPX1 protein affects the reaction [Methamphetamine results in decreased expression of and results in decreased activity of TH protein]] (PMID 34082047)
- pyrrolidine dithiocarbamic acid inhibits the reaction [IL2 protein results in increased expression of GZMA mRNA] (PMID 12700414)
- pyrrolidine dithiocarbamic acid inhibits the reaction [IL2 protein results in increased expression of GZMB mRNA] (PMID 12700414)
- pyrrolidine dithiocarbamic acid promotes the reaction [Copper results in increased expression of HMOX1 mRNA] (PMID 18078826)
- pyrrolidine dithiocarbamic acid promotes the reaction [Lead results in increased expression of HMOX1 mRNA] (PMID 18078826)
- pyrrolidine dithiocarbamic acid promotes the reaction [Mercury results in increased expression of HMOX1 mRNA] (PMID 18078826)
- pyrrolidine dithiocarbamic acid inhibits the reaction [TNF protein results in increased expression of ICAM1 mRNA] (PMID 10495789)
- pyrrolidine dithiocarbamic acid inhibits the reaction [Fluorescein-5-isothiocyanate results in decreased expression of IFNG protein] (PMID 27863430)
- pyrrolidine dithiocarbamic acid inhibits the reaction [IFNG protein results in increased abundance of Nitrites] (PMID 12845421)
- pyrrolidine dithiocarbamic acid inhibits the reaction [Lipopolysaccharides results in increased secretion of IL12B protein] (PMID 15778123)
- pyrrolidine dithiocarbamic acid inhibits the reaction [Isoproterenol results in increased expression of and results in increased secretion of IL18 protein] (PMID 15178407)
- pyrrolidine dithiocarbamic acid inhibits the reaction [Isoproterenol results in increased expression of IL18 mRNA] (PMID 15178407)
- pyrrolidine dithiocarbamic acid inhibits the reaction [lead acetate results in increased secretion of IL1B protein] (PMID 36539177)
- pyrrolidine dithiocarbamic acid inhibits the reaction [lipopolysaccharide, E. coli O26-B6 results in increased expression of IL1B mRNA] (PMID 21565208)
- pyrrolidine dithiocarbamic acid inhibits the reaction [T-2 Toxin results in increased expression of IL1B mRNA] (PMID 36775139)
- pyrrolidine dithiocarbamic acid inhibits the reaction [Zymosan results in increased expression of IL1B protein] (PMID 12879239)
- pyrrolidine dithiocarbamic acid inhibits the reaction [IL2 protein results in increased expression of PRF1 mRNA] (PMID 12700414)
- pyrrolidine dithiocarbamic acid inhibits the reaction [diisononyl phthalate promotes the reaction [Fluorescein-5-isothiocyanate results in increased expression of IL4 protein]] (PMID 27863430)
- pyrrolidine dithiocarbamic acid inhibits the reaction [Fluorescein-5-isothiocyanate results in increased expression of IL4 protein] (PMID 27863430)
- pyrrolidine dithiocarbamic acid inhibits the reaction [diisononyl phthalate promotes the reaction [Fluorescein-5-isothiocyanate results in increased expression of IL5 protein]] (PMID 27863430)
- pyrrolidine dithiocarbamic acid inhibits the reaction [Fluorescein-5-isothiocyanate results in increased expression of IL5 protein] (PMID 27863430)
- pyrrolidine dithiocarbamic acid inhibits the reaction [lead acetate results in increased secretion of IL6 protein] (PMID 36539177)
- pyrrolidine dithiocarbamic acid inhibits the reaction [T-2 Toxin results in increased expression of IL6 mRNA] (PMID 36775139)
- LCMT2 results in increased susceptibility to pyrrolidine dithiocarbamic acid (PMID 9359698)
- LCMT2 results in increased susceptibility to [pyrrolidine dithiocarbamic acid co-treated with Fluorouracil] (PMID 9359698)
- pyrrolidine dithiocarbamic acid inhibits the reaction [lead acetate results in increased expression of LCN2 mRNA] (PMID 36539177)
- pyrrolidine dithiocarbamic acid inhibits the reaction [TNF protein results in increased expression of MADCAM1 protein] (PMID 12388057)
- pyrrolidine dithiocarbamic acid inhibits the reaction [Sucrose affects the localization of MLXIP protein] (PMID 33930463)
- pyrrolidine dithiocarbamic acid inhibits the reaction [CPG-oligonucleotide results in increased secretion of MMP13 protein] (PMID 23331101)
- pyrrolidine dithiocarbamic acid inhibits the reaction [Zymosan results in increased activity of MPO protein] (PMID 12879239)
- pyrrolidine dithiocarbamic acid inhibits the reaction [Isoproterenol results in increased activity of [NFKB1 protein binds to RELA protein]] (PMID 15178407)
- pyrrolidine dithiocarbamic acid inhibits the reaction [TNF protein results in increased expression of NFKB1 protein] (PMID 10416616)
- pyrrolidine dithiocarbamic acid inhibits the reaction [[Folic Acid co-treated with Sodium Bicarbonate] results in increased expression of NFKB2 mRNA] (PMID 25559736)
- pyrrolidine dithiocarbamic acid inhibits the reaction [Platelet Activating Factor results in increased degradation of NFKBIA protein] (PMID 10921504)
- pyrrolidine dithiocarbamic acid inhibits the reaction [Zymosan results in increased expression of NFKBIA protein] (PMID 12879239)
- pyrrolidine dithiocarbamic acid inhibits the reaction [1,3-dichloro-2-propanol results in increased expression of NOS2 protein] (PMID 29248572)
- pyrrolidine dithiocarbamic acid inhibits the reaction [Humic Substances results in increased expression of NOS2 protein] (PMID 24239652)
- pyrrolidine dithiocarbamic acid inhibits the reaction [lipopolysaccharide, E. coli O26-B6 results in increased expression of NOS2 mRNA] (PMID 21565208)
- pyrrolidine dithiocarbamic acid inhibits the reaction [Lipopolysaccharides results in increased expression of NOS2 mRNA] (PMID 18039960, 22227475, 23542513)
- pyrrolidine dithiocarbamic acid inhibits the reaction [Lipopolysaccharides results in increased expression of NOS2 protein] (PMID 22227475)
- pyrrolidine dithiocarbamic acid inhibits the reaction [Zymosan results in increased expression of NOS2 protein] (PMID 12879239)
- pyrrolidine dithiocarbamic acid promotes the reaction [Resveratrol results in decreased expression of NOS2 mRNA] (PMID 23735732)
- pyrrolidine dithiocarbamic acid promotes the reaction [Resveratrol results in decreased expression of NOS2 protein] (PMID 23735732)
- pyrrolidine dithiocarbamic acid inhibits the reaction [Tetradecanoylphorbol Acetate results in increased expression of PTGS1 protein] (PMID 12086399)
- pyrrolidine dithiocarbamic acid inhibits the reaction [1,3-dichloro-2-propanol results in increased expression of PTGS2 protein] (PMID 29248572)
- pyrrolidine dithiocarbamic acid inhibits the reaction [Humic Substances results in increased expression of PTGS2 protein] (PMID 24239652)
- pyrrolidine dithiocarbamic acid inhibits the reaction [lipopolysaccharide, E. coli O26-B6 results in increased expression of PTGS2 mRNA] (PMID 21565208)
- pyrrolidine dithiocarbamic acid inhibits the reaction [Lipopolysaccharides results in increased expression of PTGS2 mRNA] (PMID 24365262, 24859013)
- pyrrolidine dithiocarbamic acid inhibits the reaction [Lipopolysaccharides results in increased expression of PTGS2 protein] (PMID 16765938)
- pyrrolidine dithiocarbamic acid inhibits the reaction [T-2 Toxin results in increased expression of PTGS2 mRNA] (PMID 36775139)
- pyrrolidine dithiocarbamic acid inhibits the reaction [diisononyl phthalate promotes the reaction [Fluorescein-5-isothiocyanate results in increased phosphorylation of RELA protein]] (PMID 27863430)
- pyrrolidine dithiocarbamic acid inhibits the reaction [Fluorescein-5-isothiocyanate results in increased phosphorylation of RELA protein] (PMID 27863430)
- pyrrolidine dithiocarbamic acid inhibits the reaction [[Folic Acid co-treated with Sodium Bicarbonate] results in increased expression of and affects the localization of RELA protein] (PMID 25559736)
- pyrrolidine dithiocarbamic acid inhibits the reaction [[Folic Acid co-treated with Sodium Bicarbonate] results in increased expression of RELA mRNA] (PMID 25559736)
- pyrrolidine dithiocarbamic acid inhibits the reaction [lead acetate results in increased expression of RELA protein] (PMID 36539177)
- pyrrolidine dithiocarbamic acid inhibits the reaction [lipopolysaccharide, E. coli O26-B6 results in increased phosphorylation of and affects the localization of RELA protein] (PMID 36219321)
- pyrrolidine dithiocarbamic acid inhibits the reaction [Lipopolysaccharides results in increased activity of RELA protein] (PMID 18039960)
- pyrrolidine dithiocarbamic acid inhibits the reaction [Sucrose affects the localization of RELA protein] (PMID 33930463)
- pyrrolidine dithiocarbamic acid inhibits the reaction [TNF protein results in increased expression of RELA protein] (PMID 10416616)
- pyrrolidine dithiocarbamic acid inhibits the reaction [Sucrose results in decreased expression of SRI protein] (PMID 33930463)
- pyrrolidine dithiocarbamic acid inhibits the reaction [diisononyl phthalate promotes the reaction [Fluorescein-5-isothiocyanate results in increased phosphorylation of STAT3 protein]] (PMID 27863430)
- pyrrolidine dithiocarbamic acid inhibits the reaction [Fluorescein-5-isothiocyanate results in increased phosphorylation of STAT3 protein] (PMID 27863430)
- pyrrolidine dithiocarbamic acid inhibits the reaction [diisononyl phthalate promotes the reaction [Fluorescein-5-isothiocyanate results in increased phosphorylation of STAT5 protein]] (PMID 27863430)
- pyrrolidine dithiocarbamic acid inhibits the reaction [Fluorescein-5-isothiocyanate results in increased phosphorylation of STAT5 protein] (PMID 27863430)
- pyrrolidine dithiocarbamic acid inhibits the reaction [diisononyl phthalate promotes the reaction [Fluorescein-5-isothiocyanate results in increased phosphorylation of STAT6 protein]] (PMID 27863430)
- pyrrolidine dithiocarbamic acid inhibits the reaction [Methamphetamine results in decreased expression of and results in decreased activity of TH protein] (PMID 34082047)
- pyrrolidine dithiocarbamic acid inhibits the reaction [[Folic Acid co-treated with Sodium Bicarbonate] results in increased expression of TNF mRNA] (PMID 25559736)
- pyrrolidine dithiocarbamic acid inhibits the reaction [lipopolysaccharide, E. coli O26-B6 results in increased expression of TNF mRNA] (PMID 21565208)
- pyrrolidine dithiocarbamic acid inhibits the reaction [Lipopolysaccharides results in increased expression of TNF protein] (PMID 18500357)
- pyrrolidine dithiocarbamic acid inhibits the reaction [Oxygen deficiency results in increased expression of TNF mRNA] (PMID 10878378)
- pyrrolidine dithiocarbamic acid inhibits the reaction [Platelet Activating Factor results in increased expression of TNF mRNA] (PMID 10921504)
- pyrrolidine dithiocarbamic acid inhibits the reaction [T-2 Toxin results in increased expression of TNF mRNA] (PMID 36775139)
- pyrrolidine dithiocarbamic acid inhibits the reaction [Zymosan results in increased expression of TNF protein] (PMID 12879239)
- pyrrolidine dithiocarbamic acid inhibits the reaction [Zymosan results in increased secretion of TNF protein] (PMID 11699074)
- pyrrolidine dithiocarbamic acid promotes the reaction [Lipopolysaccharides results in increased secretion of TNF protein] (PMID 11699074)
- pyrrolidine dithiocarbamic acid inhibits the reaction [[Folic Acid co-treated with Sodium Bicarbonate] results in increased expression of and affects the localization of TRP53 protein] (PMID 25559736)
- pyrrolidine dithiocarbamic acid inhibits the reaction [[Folic Acid co-treated with Sodium Bicarbonate] results in increased expression of TRP53 mRNA] (PMID 25559736)
- pyrrolidine dithiocarbamic acid inhibits the reaction [diisononyl phthalate promotes the reaction [Fluorescein-5-isothiocyanate results in increased expression of TRPA1 mRNA]] (PMID 28240277)
- pyrrolidine dithiocarbamic acid inhibits the reaction [diisononyl phthalate promotes the reaction [Fluorescein-5-isothiocyanate results in increased expression of TRPA1 protein]] (PMID 28240277)
- pyrrolidine dithiocarbamic acid inhibits the reaction [TSHB protein results in increased abundance of Hydrogen Peroxide] (PMID 11108245)
- pyrrolidine dithiocarbamic acid inhibits the reaction [diisononyl phthalate promotes the reaction [Fluorescein-5-isothiocyanate results in increased expression of TSLP protein]] (PMID 27863430)
- pyrrolidine dithiocarbamic acid inhibits the reaction [Fluorescein-5-isothiocyanate results in increased expression of TSLP protein] (PMID 27863430)

Effects on cell and tissue processes:
- pyrrolidine dithiocarbamic acid inhibits the reaction [Daunorubicin results in increased apoptotic process], in Colon, Cell Line, Tumor (PMID 18789402)
- pyrrolidine dithiocarbamic acid inhibits the reaction [Fluorouracil results in increased apoptotic process], in Colon, Epithelial Cells (PMID 10611156)
- pyrrolidine dithiocarbamic acid inhibits the reaction [Oxaliplatin results in increased apoptotic process], in Colon, Cell Line, Tumor (PMID 18789402)
- pyrrolidine dithiocarbamic acid results in increased apoptotic process, in Colon, Tumor Cells, Cultured (PMID 9359698)
- pyrrolidine dithiocarbamic acid inhibits the reaction [Fluorouracil results in decreased cell cycle], in Colon, Epithelial Cells (PMID 10611156)
- pyrrolidine dithiocarbamic acid inhibits the reaction [[[Folic Acid co-treated with Sodium Bicarbonate] affects creatinine metabolic process] which results in increased abundance of Creatinine], in Serum (PMID 25559736)
- pyrrolidine dithiocarbamic acid inhibits the reaction [diisononyl phthalate promotes the reaction [[Fluorescein-5-isothiocyanate results in increased detection of oxidative stress] which results in decreased abundance of Glutathione]], in Ear (PMID 27863430)
- pyrrolidine dithiocarbamic acid inhibits the reaction [diisononyl phthalate promotes the reaction [[Fluorescein-5-isothiocyanate results in increased detection of oxidative stress] which results in decreased abundance of Glutathione]], in Spleen (PMID 27863430)
- pyrrolidine dithiocarbamic acid inhibits the reaction [diisononyl phthalate promotes the reaction [[Fluorescein-5-isothiocyanate results in increased detection of oxidative stress] which results in increased abundance of Malondialdehyde]], in Ear (PMID 27863430)
- pyrrolidine dithiocarbamic acid inhibits the reaction [diisononyl phthalate promotes the reaction [[Fluorescein-5-isothiocyanate results in increased detection of oxidative stress] which results in increased abundance of Malondialdehyde]], in Spleen (PMID 27863430)
- pyrrolidine dithiocarbamic acid inhibits the reaction [diisononyl phthalate promotes the reaction [[Fluorescein-5-isothiocyanate results in increased detection of oxidative stress] which results in increased abundance of Reactive Oxygen Species]], in Ear (PMID 27863430)
- pyrrolidine dithiocarbamic acid inhibits the reaction [diisononyl phthalate promotes the reaction [[Fluorescein-5-isothiocyanate results in increased detection of oxidative stress] which results in increased abundance of Reactive Oxygen Species]], in Spleen (PMID 27863430)
- pyrrolidine dithiocarbamic acid inhibits the reaction [[Fluorescein-5-isothiocyanate results in increased detection of oxidative stress] which results in decreased abundance of Glutathione], in Ear (PMID 27863430)
- pyrrolidine dithiocarbamic acid inhibits the reaction [[Fluorescein-5-isothiocyanate results in increased detection of oxidative stress] which results in decreased abundance of Glutathione], in Spleen (PMID 27863430)
- pyrrolidine dithiocarbamic acid inhibits the reaction [[Fluorescein-5-isothiocyanate results in increased detection of oxidative stress] which results in increased abundance of Malondialdehyde], in Ear (PMID 27863430)
- pyrrolidine dithiocarbamic acid inhibits the reaction [[Fluorescein-5-isothiocyanate results in increased detection of oxidative stress] which results in increased abundance of Malondialdehyde], in Spleen (PMID 27863430)
- pyrrolidine dithiocarbamic acid affects the reaction [GPX1 protein affects the reaction [[Methamphetamine affects dopamine metabolic process] which results in decreased abundance of Dopamine]], in Corpus Striatum (PMID 34082047)
- pyrrolidine dithiocarbamic acid inhibits the reaction [[Methamphetamine affects dopamine metabolic process] which results in decreased abundance of Dopamine], in Corpus Striatum (PMID 34082047)
- pyrrolidine dithiocarbamic acid inhibits the reaction [[[Folic Acid co-treated with Sodium Bicarbonate] affects glutathione metabolic process] which results in decreased abundance of Glutathione], in Kidney (PMID 25559736)
- pyrrolidine dithiocarbamic acid inhibits the reaction [diisononyl phthalate promotes the reaction [Fluorescein-5-isothiocyanate results in increased IgE immunoglobulin complex, circulating]], in Serum (PMID 27863430)
- pyrrolidine dithiocarbamic acid inhibits the reaction [Fluorescein-5-isothiocyanate results in increased IgE immunoglobulin complex, circulating], in Serum (PMID 27863430)
- pyrrolidine dithiocarbamic acid inhibits the reaction [diisononyl phthalate promotes the reaction [Fluorescein-5-isothiocyanate results in increased leukocyte migration involved in inflammatory response]], in Ear (PMID 27863430)
- pyrrolidine dithiocarbamic acid inhibits the reaction [Fluorescein-5-isothiocyanate results in increased leukocyte migration involved in inflammatory response], in Ear (PMID 27863430)
- pyrrolidine dithiocarbamic acid inhibits the reaction [Sucrose results in increased lipid droplet formation], in Liver (PMID 33930463)
- pyrrolidine dithiocarbamic acid affects the reaction [GPX1 protein affects the reaction [Methamphetamine results in decreased locomotion involved in locomotory behavior]] (PMID 34082047)
- pyrrolidine dithiocarbamic acid inhibits the reaction [Methamphetamine results in decreased locomotion involved in locomotory behavior] (PMID 34082047)
- pyrrolidine dithiocarbamic acid inhibits the reaction [diisononyl phthalate promotes the reaction [[Fluorescein-5-isothiocyanate results in increased mast cell proliferation] which results in increased mast cell granule]], in Ear (PMID 27863430)
- pyrrolidine dithiocarbamic acid inhibits the reaction [[Fluorescein-5-isothiocyanate results in increased mast cell proliferation] which results in increased mast cell granule], in Ear (PMID 27863430)
- pyrrolidine dithiocarbamic acid affects memory (PMID 36682417)
- pyrrolidine dithiocarbamic acid affects the reaction [GPX1 protein affects memory] (PMID 36682417)
- pyrrolidine dithiocarbamic acid results in increased negative regulation of NF-kappaB transcription factor activity, in Odontoblasts, Cell Line (PMID 22595112)
- [pyrrolidine dithiocarbamic acid results in increased negative regulation of protein import into nucleus] which results in increased negative regulation of NF-kappaB transcription factor activity, in Microglia, Cell Line, Transformed (PMID 29248572)
- pyrrolidine dithiocarbamic acid promotes the reaction [Resveratrol affects negative regulation of nitric oxide biosynthetic process], in Intestines (PMID 23735732)
- pyrrolidine dithiocarbamic acid results in increased negative regulation of protein import into nucleus, in Microglia, Cell Line, Transformed (PMID 29248572)
- pyrrolidine dithiocarbamic acid inhibits the reaction [Lipopolysaccharides results in increased positive regulation of monocyte chemotactic protein-1 production], in Microglia, Cell Line (PMID 18500357)
- pyrrolidine dithiocarbamic acid inhibits the reaction [cyanoginosin LR results in increased positive regulation of neuron death], in CA1 Region, Hippocampal, Pyramidal Cells (PMID 30076769)
- pyrrolidine dithiocarbamic acid inhibits the reaction [cyanoginosin LR results in increased positive regulation of neuron death], in CA3 Region, Hippocampal, Pyramidal Cells (PMID 30076769)
- pyrrolidine dithiocarbamic acid inhibits the reaction [[1,3-dichloro-2-propanol results in increased positive regulation of protein import into nucleus] which results in increased positive regulation of NF-kappaB transcription factor activity], in Microglia, Cell Line, Transformed (PMID 29248572)
- pyrrolidine dithiocarbamic acid inhibits the reaction [1,3-dichloro-2-propanol results in increased positive regulation of nitric oxide biosynthetic process], in Microglia, Cell Line, Transformed (PMID 29248572)
- pyrrolidine dithiocarbamic acid inhibits the reaction [1,3-dichloro-2-propanol results in increased positive regulation of protein import into nucleus], in Microglia, Cell Line, Transformed (PMID 29248572)
- pyrrolidine dithiocarbamic acid inhibits the reaction [Lipopolysaccharides results in increased positive regulation of tumor necrosis factor production], in Microglia, Cell Line (PMID 18500357)
- pyrrolidine dithiocarbamic acid inhibits the reaction [[lipopolysaccharide, E. coli O26-B6 affects protein import into nucleus] which results in increased import of RELA protein], in RAW 264.7 Cells, Macrophages (PMID 36219321)
- pyrrolidine dithiocarbamic acid inhibits the reaction [[Sucrose affects protein import into nucleus] which results in increased import of MLXIP protein], in Liver, Cell Nucleus (PMID 33930463)
- pyrrolidine dithiocarbamic acid inhibits the reaction [[Sucrose affects protein import into nucleus] which results in increased import of RELA protein], in Liver (PMID 33930463)
- pyrrolidine dithiocarbamic acid inhibits the reaction [[[Folic Acid co-treated with Sodium Bicarbonate] affects reactive oxygen species metabolic process] which results in increased abundance of Reactive Oxygen Species], in Kidney (PMID 25559736)
- pyrrolidine dithiocarbamic acid inhibits the reaction [[Folic Acid co-treated with Sodium Bicarbonate] results in decreased superoxide dismutase activity], in Kidney (PMID 25559736)
